Pathway figure: Molecular mechanism of PGRN in intervertebral disc degeneration
Paper: Molecular mechanisms and targeted therapy of progranulin in metabolic diseases. Xiaxia Wang, et al. Front Endocrinol (Lausanne). 2025;16(NA). PMC12021630, F4
Text mining of the figure suggests these Homo sapiens genes: 100187907, AXIN2, RUNX2, CTNNB1, IL1B

Caption: Molecular mechanism of PGRN in intervertebral disc degeneration. (A) The expressions of PGRN, IL-10 and IL-17 in peripheral blood and intervertebral disc tissue of IDD patients were significantly increased. In the animal model, the loss of PGRN led to the decrease of IL-10 expression and the increase of IL-17 expression, which accelerated the loss of proteoglycan and the destruction of intervertebral disc. After stimulation with r-pgrn, the transcription level of IL-10 increased significantly. TNF-α significantly increased the transcription and protein levels of IL-17, while r-pgrn significantly inhibited the expression of IL-17 induced by TNF-α. (B) The expression levels of OB marker genes ALP, osteix, CoL-I, BSP, AXIN2 and Runx2 were significantly increased in PGRN knockout mice, Bone formation in IVD. The levels of Col, MMP-13 and ADAMTS-5 in cartilage tissue of PGRN-deficient mice were significantly increased, and proteoglycan loss and cartilage degradation in endplate cartilage were serious. The expressions of TRAP and Cathepsin K were significantly increased in the new osteoblasts, BV/TV and Th.Tb decreased significantly, The activity of OC increased. In addition, on the one hand, PGRN deficiency caused the over activation of NF-κB signalling pathway, and the levels of NF-κB, PIκB-α, IL-1β and iNOS were significantly increased, which led to the accelerated degradation of IVD. On the other hand, PGRN deficiency caused the activation of Wnt/β-catenin signalling pathway, and the levels of AXIN2, Runx2 and β-Catenin were significantly increased, which induced abnormal bone formation
